B6 vitamer degradation in Microbacterium luteolum (Aureobacterium luteolum)

Class: Cofactor degradation

Sub-pathway: pyridoxal from pyridoxine (oxidase route)
Step 1 of 1: Pyridoxine 4-oxidase, gene pno, UniProt Q9AJD6, EC 1.1.3.12
  pyridoxine + O2 = pyridoxal + H2O2 [RHEA:15033]
  Cofactors: FAD

Sub-pathway: 4-pyridoxate from pyridoxal
Step 1 of 2: Pyridoxal 4-dehydrogenase, gene pld1, UniProt Q76KC2, EC 1.1.1.107
  pyridoxal + NAD(+) = 4-pyridoxolactone + NADH + H(+) [RHEA:21336]
